EC 1.8.5.1: glutathione dehydrogenase (ascorbate) (BRENDA) (part 7 of 7)
Reaction: 2 glutathione +

Protein in Solanum lycopersicum: DHAR2 (Q4VDN7), DHAR1 (Q4VDN8) (DHAR2 (Q4VDN7): variant A101; DHAR1 (Q4VDN8): variant A101) [Zou 2006]
Substrates and products in Solanum lycopersicum: glutathione + dehydroascorbate => GSSG + ascorbate [Zou 2006]
Names used in Solanum lycopersicum: dehydroascorbate reductase [Zou 2006]; DHAR1 [Zou 2006]; DHAR2 [Zou 2006]

Protein in Brassica oleracea: broccoli [Shigenaga 2005]
Activators (+) in Brassica oleracea: hot air treatment at 50°C for 2 h maintains the enzyme activity for 2 days, whereas the activity in control florets decreases gradually [Shigenaga 2005]
Source tissue in Brassica oleracea: floret [Shigenaga 2005]
Names used in Brassica oleracea: dehydroascorbate reductase [Shigenaga 2005]

Protein in Gerbera jamesonii: P(SAGI2)-IPT modified plants [Lai 2007]
Source tissue in Gerbera jamesonii: leaf disc (activity is significantly increased by paraquat treatment and with the increasing of paraquat concentration, particularly in the modified plants (chimeric gene P(SAGI2)-IPT transformed)) [Lai 2007]
Names used in Gerbera jamesonii: dehydroascorbate reductase [Lai 2007]; DHAR [Lai 2007]

Protein in Arabidopsis thaliana Col-0: DHAR1 (Q9FWR4) (although five DHAR-like genes have been reported in Arabidopsis, three are annotated to encode functional proteins, namely DHAR1, DHAR2, and DHAR3. DHAR4 appears to be a pseudogene. DHAR1 has also been described as DHAR5) [Ding 2020]; DHAR3 (Q8LE52), DHAR2 (Q9FRL8), DHAR1 (Q9FWR4) [Terai 2020, Rahantaniaina 2017]
Natural substrates and products in Arabidopsis thaliana Col-0: 2 glutathione + dehydroascorbate -> glutathione disulfide + ascorbate [Ding 2020, Terai 2020, Rahantaniaina 2017]
Substrates and products in Arabidopsis thaliana Col-0: while the reduction of dehydroascorbate (DHA) to ascorbate can occur chemically at significant rates, DHAR is able to accelerate the reaction, in both cases reduced glutathione (GSH) is used as the reductant [Ding 2020]

References:
[Zou 2006] Zou, L.; Li, H.; Ouyang, B.; Zhang, J.; Ye, Z. Cloning and mapping of genes involved in tomato ascorbic acid biosynthesis and metabolism (2006), Plant Sci., 170, 120-127.
[Shigenaga 2005] Shigenaga, T.; Yamauchi, N.; Funamoto, Y.; Shigyo, M. Effects of heat treatment on an ascorbate-glutathione cycle in stored broccoli (Brassica oleracea L.) florets (2005), Postharvest Biol. Technol., 38, 152-159.
[Lai 2007] Lai, Q.; Bao, Z.; Zhu, Z.; Mao, B.; Qian, Q. Paraquat resistance in leaf discs of PSAG12-IPT modified gerbera is related to the activities of superoxide dismutase, catalase, and dehydroascorbate reductase (2007), Agric. Sci. China, 6, 446-451.
[Ding 2020] Ding, H.; Wang, B.; Han, Y.; Li, S. The pivotal function of dehydroascorbate reductase in glutathione homeostasis in plants (2020), J. Exp. Bot., 71, 3405-3416 .
[Terai 2020] Terai, Y.; Ueno, H.; Ogawa, T.; Sawa, Y.; Miyagi, A.; Kawai-Yamada, M.; Ishikawa, T.; Maruta, T. Dehydroascorbate reductases and glutathione set a threshold for high-light-induced ascorbate accumulation (2020), Plant Physiol., 183, 112-122 .
[Rahantaniaina 2017] Rahantaniaina, M.S.; Li, S.; Chatel-Innocenti, G.; Tuzet, A.; Mhamdi, A.; Vanacker, H.; Noctor, G. Glutathione oxidation in response to intracellular H2O2 key but overlapping roles for dehydroascorbate reductases (2017), Plant Signal. Behav., 12, e1356531 .